Regulon: RPI1 regulon
Organism: Saccharomyces cerevisiae S288c
Source: YEASTRACT+
Targets: 175 genes: 0 with DNA binding evidence, 175 with expression evidence, 0 with both
Sign: positive means that the factor raises the gene's expression
Systematic name: YIL119C
Product: Rpi1p

Microarray analysis - WT vs TF Deletion (indirect evidence; Reimand 2010, PMID 20385592). Strain BY4741; S288C; R1158. Condition: Standard YPD conditions Dataset ewxtracted from The Longhorn Array Database (LAD). Transcription factor gene deletion. Genes positively regulated (88):
YBR089W, CKS1, MSI1, YCR099C, YCR102C, YCR102W-A, YDL211C, TRM8, PCL2, NAT1, SLX5, ATG31, DPB4, KIN1, NUM1, ATC1, RRP45, CDC40, DXO1, SMB1, VHR2, YCK3, CDC14, PTR3, SUT1,
USE1, YGR079W, CLB1, ZPR1, YGR219W, BIO2, MSC7, TRM5, PTC7, YCK1, DBP8, RPN10, RPI1, DSN1, YIR044C, NUC1, GCD14, MTC1, GZF3, MRX12, SPC1, NNF1, BAT2, MIA40, DBR1,
MTC2, NUP100, PTR2, HIF1, PSR2, GIS3, TOS4, DAT1, CTK3, YOX1, CDC5, SOK2, UTP15, DLT1, FDO1, STB1, PCL1, CSL4, YNL226W, IPI3, NAF1, YNL120C, MET4, DBP6, PAP2,
BUB3, HIR2, WHI2, TOM6, CDC21, FRT1, YOR342C, VTS1, NDD1, SAM4, CUP9, SWI1, KRE6

Microarray analysis - WT vs TF Deletion (indirect evidence; Reimand 2010, PMID 20385592). Strain BY4741; S288C; R1158. Condition: Standard YPD conditions Dataset ewxtracted from The Longhorn Array Database (LAD). Transcription factor gene deletion. Genes negatively regulated (87):
PHO5, MEC1, SDS24, YCL042W, GLK1, HSP30, GYP7, YET3, PST1, TPS2, YDR222W, PMP3, GLC3, SPI1, GSY1, IGD1, STF2, SEC9, FHN1, TPO2, YGR139W, RTA1, RIE1, AIM17, YIL165C,
AIM19, NRE1, IRC9, YJL017W, APE2, SFK1, GPX1, MET1, HSP104, YPS1, YPS3, GID11, TFS1, SYM1, YLR252W, YLR257W, GSY2, YLR297W, ATG33, YLR374C, STP3, SKI2, PUN1, NDI1, ZDS2,
TSL1, MSS1, RCH1, ISF1, YMR103C, YPK2, PGM2, GAT2, NDE1, YMR181C, GAD1, CHS1, YNL033W, PET8, ARE2, SOL1, YNR066C, DSE4, IZH4, IZH2, HRK1, TPO4, FRE5, YOR385W, HFI1,
YPL247C, ATG5, YDC1, ISM1, CIP1, UIP3, PRX1, UGA2, YRO2, NET1, UBX6, YGR038C-B
